Subunit: DFFA
Organism: Homo sapiens

Complexes listed under this subunit:
- DNA fragmentation factor complex: DFFA, DFFB [ComplexPortal, hu.MAP3; PMID 19944011, 22727028, 14755292; PDB:1ibx]